Complex: Beta-catenin destruction core complex, Apc-Axin1-Gsk3a variant
Organism: Mus musculus
Complex Portal accession: CPX-453

Phosphorylates cytoplasmic beta-catenin (Ctnnb1, Q02248) in the absence of WNT-signalling, thus positively controlling its continuous proteasome-mediated degradation. Csnk1a1 phosphorylates Ctnnb1 on Ser-45 and primes successive phosphorylation of Thr-41, Ser-37, and Ser-33 by GSK3. Phosphorylation of Ctnnb1 promotes its subsequent ubiquitination which targets the protein for degradation by the proteasome. Without Wnt, Axin is also phosphorylated by GSK3, and thereby kept in an active, open conformation for beta-catenin binding and degradation. Upon Wnt stimulation, the ternary Wnt-Fz-Lrp6 complex is formed and recruits the scaffold protein Dvl and the beta-catenin destruction complex. As a result, GSK3 is inhibited, Ctnnb1 is not ubiquitinated and accumulates in the nucleus, where it acts as a coactivator for transcription factors of the Tcf/Lef family, leading to activation of Wnt responsive genes. Gsk3a is normally excluded from the nucleus and appears to only accumulate there, and regulate Ctnnb1 levels, following activation of calpain in response to calcium levels.

Properties: Axin serves as scaffold of this complex and binds directly to all complex components.

Gene Ontology: protein serine/threonine kinase activity (GO:0004674); proteasome-mediated ubiquitin-dependent protein catabolic process (GO:0043161); beta-catenin destruction complex (GO:0030877); beta-catenin binding (GO:0008013)

Components:
Axin1 (Axin-1, UniProt O35625), 1 copy
Gsk3a (Glycogen synthase kinase-3 alpha, UniProt Q2NL51), 1 copy
Apc (Adenomatous polyposis coli protein, UniProt Q61315)
Csnk1a1 (Casein kinase I isoform alpha, UniProt Q8BK63)

EC: 2.7.11.26, 2.7.11.1
Rhea reactions: RHEA:17989, RHEA:46608
Evidence: biological system reconstruction evidence based on inference from background scientific knowledge used in manual assertion (ECO:0005547)
References: PMID 23169527, PMID 25200911